Automatic matches of the figure's words to Homo sapiens gene names (unchecked): TLR4, IL6, TNF, ICAM1, VCAM1

Caption: Schematic overview of this study. Isaridin E inhibits the activation of the LPS-induced TLR4/NF-κB signaling pathway, thereby reducing the production of pro-inflammatory cytokines and alleviating vascular endothelial inflammation and tissue injury
Paper: The Marine Compound Isaridin E Ameliorates Lipopolysaccharide-Induced Vascular Endothelial Inflammation via the Downregulation of the TLR4/NF-κB Signaling Pathway. Jing Liu, et al. Mar Drugs. 2025 Apr;23(4). PMC12028784, F7
Pathway figure: This study
